Pathway: L-valine biosynthesis
Organism: Hydrogenobaculum sp. (strain Y04AAS1)

Class: Amino-acid biosynthesis

Sub-pathway: L-valine from pyruvate
Step 2 of 4: Ketol-acid reductoisomerase (NAD(P)(+)), gene ilvC (HY04AAS1_0065), UniProt B4U6I9, EC 1.1.1.383
  (2R)-2,3-dihydroxy-3-methylbutanoate + NAD(+) = (2S)-2-acetolactate + NADH + H(+) [RHEA:30627] PMID:25172159
  (2R)-2,3-dihydroxy-3-methylbutanoate + NADP(+) = (2S)-2-acetolactate + NADPH + H(+) [RHEA:22068] PMID:25172159
  Cofactors: Mg(2+)
  Function: Involved in the biosynthesis of branched-chain amino acids (BCAA). Catalyzes an alkyl-migration followed by a ketol-acid reduction of (S)-2-acetolactate (S2AL) to yield (R)-2,3-dihydroxy-isovalerate. In the isomerase reaction, S2AL is rearranged via a Mg-dependent methyl migration to produce 3-hydroxy-3-methyl-2-ketobutyrate (HMKB). In the reductase reaction, this 2-ketoacid undergoes a metal-dependent reduction by NADPH or NADH to yield (R)-2,3-dihydroxy-isovalerate.
  Evidence for the pathway: by sequence model
Step 3 of 4: Dihydroxy-acid dehydratase, gene ilvD (HY04AAS1_0217), UniProt B4U6Z8, EC 4.2.1.9
  (2R)-2,3-dihydroxy-3-methylbutanoate => 3-methyl-2-oxobutanoate + H2O [RHEA:24809]
  (2R,3R)-2,3-dihydroxy-3-methylpentanoate => (S)-3-methyl-2-oxopentanoate + H2O [RHEA:27694]
  Cofactors: [2Fe-2S] cluster, Mg(2+)
  Evidence for the pathway: by sequence model
